Pathway: tetrahydrofolate interconversion
Organism: Exiguobacterium sp. (strain ATCC BAA-1283 / AT1b)

Class: One-carbon metabolism

Member: Bifunctional protein FolD, gene folD (EAT1b_0522), UniProt C4L3F6, EC 1.5.1.5, 3.5.4.9
  (6R)-5,10-methylene-5,6,7,8-tetrahydrofolate + NADP(+) = (6R)-5,10-methenyltetrahydrofolate + NADPH [RHEA:22812]
  (6R)-5,10-methenyltetrahydrofolate + H2O = (6R)-10-formyltetrahydrofolate + H(+) [RHEA:23700]
  Function: Catalyzes the oxidation of 5,10-methylenetetrahydrofolate to 5,10-methenyltetrahydrofolate and then the hydrolysis of 5,10-methenyltetrahydrofolate to 10-formyltetrahydrofolate.
  Evidence for the pathway: by sequence model
